# Troclosene potassium (USAN)
KEGG drug D06251

[Properties]
- Formula: C3Cl2N3O3. K
- Exact mass: 234.8954
- Mol weight: 236.05

[Efficacy]
- Anti-infective (topical)

[Cross-references]
- CAS: 2244-21-5
- PubChem: 47207909
- LigandBox: D06251
- NIKKAJI: J7.377F
